RHEA:17885: acetylene hydratase

Enzyme classification: EC 4.2.1.112, acetylene hydratase
Equation: acetaldehyde = acetylene + H2O
Left side:
- acetaldehyde: CHEBI:15343; formula C2H4O, charge 0; SMILES CC=O
Right side:
- acetylene: CHEBI:27518; formula C2H2, charge 0; SMILES C#C
- H2O [water]: CHEBI:15377; formula H2O, charge 0; SMILES O
Reaction SMILES (left to right): [H]C(C)=O>>C#C.[H]O[H]
Status: approved, chemically balanced.
Gene Ontology function: GO:0018818 acetylene hydratase activity
Cross-references: MetaCyc R141-RXN; KEGG R05380

Enzymes curated in Swiss-Prot (1 proteins, 1 organisms):
- Syntrophotalea acetylenica (Pelobacter acetylenicus): Acetylene hydratase (Q71EW5; experimental; PMID:7592321)

Literature: PMID:17360611, PMID:21193613, PMID:7592321, PMID:21149684
